MNXR172929: catalase peroxidase

Reaction: 1,2,3-trihydroxybenzene (MNXM1775) + tert-butyl hydroperoxide (MNXM9135) = tert-butanol (MNXM22008) + 3-Hydroxy-1,2-benzoquinone (MNXM819783) + H2O (WATER)
Mass and charge balanced.
Compounds:
- 1,2,3-trihydroxybenzene (MNXM1775; chebi:16164), C6H6O3, charge 0, SMILES OC1=CC=CC(O)=C1O
- tert-butyl hydroperoxide (MNXM9135; chebi:64090), C4H10O2, charge 0, SMILES CC(C)(C)OO
- tert-butanol (MNXM22008; chebi:45895), C4H10O, charge 0, SMILES CC(C)(C)O
- 3-Hydroxy-1,2-benzoquinone (MNXM819783; sabiorkM:31216), C6H4O3, charge 0, SMILES O=C1C=CC=C(O)C1=O
- H2O (WATER; mnx:WATER), H2O, charge 0, SMILES [H]O[H]
EC numbers: 1.11.1.21 (catalase peroxidase)

The same reaction in each source database:
- SABIO-RK 15156: 1,2,3-Trihydroxybenzene + t-Butylhydroperoxide = H2O + t-Butanol + 3-Hydroxy-1,2-benzoquinone
